RHEA:32523: nigerose phosphorylase

Enzyme classification: EC 2.4.1.279, nigerose phosphorylase
Equation: nigerose + phosphate = beta-D-glucose 1-phosphate + D-glucose
Left side:
- nigerose: CHEBI:7570; formula C12H22O11, charge 0; SMILES OC[C@H]1O[C@H](O[C@H]2[C@H](O)[C@@H](CO)OC(O)[C@@H]2O)[C@H](O)[C@@H](O)[C@@H]1O
- phosphate [hydrogenphosphate]: CHEBI:43474; formula HO4P, charge -2; SMILES O=P([O-])([O-])O
Right side:
- beta-D-glucose 1-phosphate [β-D-glucose 1-phosphate(2−)]: CHEBI:57684; formula C6H11O9P, charge -2; SMILES O=P([O-])([O-])O[C@@H]1O[C@H](CO)[C@@H](O)[C@H](O)[C@H]1O
- D-glucose [D-glucopyranose]: CHEBI:4167; formula C6H12O6, charge 0; SMILES OC[C@H]1OC(O)[C@H](O)[C@@H](O)[C@@H]1O
Reaction SMILES (left to right): OC[C@H]1O[C@H](O[C@H]2[C@H](O)[C@@H](CO)OC(O)[C@@H]2O)[C@H](O)[C@@H](O)[C@@H]1O.O=P([O-])([O-])O>>O=P([O-])([O-])O[C@@H]1O[C@H](CO)[C@@H](O)[C@H](O)[C@H]1O.OC[C@H]1OC(O)[C@H](O)[C@@H](O)[C@@H]1O
Status: approved, chemically balanced.
Cross-references: KEGG R09941; MetaCyc RXN-12958

Enzymes curated in Swiss-Prot (1 proteins, 1 organisms):
- Lachnoclostridium phytofermentans (strain ATCC 700394 / DSM 18823 / ISDg) (Clostridium phytofermentans): Cphy_1874, Nigerose phosphorylase (A9KT32; experimental; PMID:21808968)

Literature: PMID:21808968
